7-cyano-7-deazaguanine biosynthesis in Clostridium botulinum (strain ATCC 19397 / Type A)

Class: Purine metabolism

Member: 7-cyano-7-deazaguanine synthase, gene queC (CLB_1578), UniProt A7FU68, EC 6.3.4.20
  7-carboxy-7-carbaguanine + NH4(+) + 2 ATP => 7-cyano-7-carbaguanine + 2 AMP + 2 diphosphate + 2 H(+) [RHEA:27982]
  7-carboxy-7-carbaguanine + ATP + H(+) => 7-carboxyadenylyl-7-carbaguanine + diphosphate [RHEA:85175]
  7-carboxyadenylyl-7-carbaguanine + NH4(+) => 7-amido-7-carbaguanine + AMP + 2 H(+) [RHEA:85179]
  7-amido-7-carbaguanine + ATP => 7-iminomethyladenylyl-7-carbaguanine + diphosphate [RHEA:85183]
  7-iminomethyladenylyl-7-carbaguanine => 7-cyano-7-carbaguanine + AMP + H(+) [RHEA:85187]
  Cofactors: Zn(2+)
  Function: Catalyzes the ATP-dependent conversion of 7-carboxy-7-deazaguanine (CDG) to 7-cyano-7-deazaguanine (preQ(0)).
  Evidence for the pathway: by sequence model
